Ortholog: complement factor H
KEGG ortholog K04004
Symbol: CFH, HF1

[Pathways]
  Complement and coagulation cascades (map04610)
  Staphylococcus aureus infection (map05150)

[Diseases]
  Alternative complement pathway component defects (H00104)
  Age-related macular degeneration (H00821)
  Familial flecked retina syndrome (H00825)
  Atypical hemolytic uremic syndrome (H01434)
  Membranoproliferative glomerulonephritis (H01726)
  Basal laminar drusen (H02108)
  C3 glomerulopathy (H02579)

[Functional classification]
  KEGG Orthology (KO) > Brite Hierarchies > Protein families: signaling and cellular processes > Exosome
  Exosome > Exosomal proteins > Exosomal proteins of other body fluids (saliva and urine)

[Genes in model organisms]
  Homo sapiens (human): CFH
  Mus musculus (house mouse): Cfh
  Rattus norvegicus (rat): Cfh
  Danio rerio (zebrafish): cfh

[References]
  Agarwal V et al. Complement regulator Factor H mediates a two-step uptake of Streptococcus pneumoniae by human cells. J Biol Chem 285:23486-95 (2010) doi:10.1074/jbc.M110.142703
